CHRNB4: pathway-derived functional interactions
Reactome functional interaction network. Organism: Homo sapiens.

- CHRNB4 is acted on by [expression control] SP1, SP3.
- CHRNB4 is functionally linked, without direction, to [same complex] CHRNA3, CHRNA5, CHRNA6, CHRNA7, CHRNB3, CHRND, CHRNE, CHRNG.